Chlamydia trachomatis Co-opts GBF1 and CERT to Acquire Host Sphingomyelin for Distinct Roles during Intracellular Development
Chlamydia trachomatis Co-opts GBF1 and CERT to Acquire Host Sphingomyelin for Distinct Roles during Intracellular Development. Cherilyn A. Elwell, et al. PLoS Pathog. 2011 Sep;7(9):e1002198. PMC3164637, Figure 9

(A) CERT and VAP-A are recruited to the inclusion. CERT transfers ceramide from the ER to the inclusion. Inclusion membrane localized SMS2 converts ceramide to SM, which accumulates on the inclusion membrane and on RBs. (B) Alternatively, or in addition, CERT promotes recruitment of ER-Golgi MCS to the vicinity of the inclusion, promoting efficient SM synthesis near the inclusion. SM is then transferred to the inclusion by a BFA-insensitive pathway. (C) GBF1-dependent activation of Arf1 mediates vesicular trafficking of SM-containing vesicles to the inclusion for membrane growth and stability. (D) GBF1 activity contributes to the arrangement of the actin and vimentin networks around the inclusion for additional stability. CERT is essential for bacterial replication whereas GBF1 is important for inclusion membrane growth and stability. MCS, membrane contact site; TGN, trans-Golgi network.
